HMOX1_Pathway_stable (SBML model, repository COVID-19-Causal-Reasoning/CovidPathways)

Organism: Homo sapiens


Species
- Nrf2/Maf_complex: symbol csa2; levels 0-1
- BACH1/Maf_complex: symbol csa4; levels 0-1
- ALAS1:ALAS2_complex: symbol csa5; levels 0-1; fixed; UniProt P13196 ALAS1; UniProt P22557 ALAS2
- Ubiquitin Ligase Complex_complex_Cytosol: symbol csa8; levels 0-1; UniProt Q14145 KEAP1; UniProt Q15843 NEDD8; UniProt Q13618 CUL3; UniProt P62877 RBX1; UniProt Q16236 NFE2L2; InterPro IPR000608
- Ubiquitin Ligase Complex_complex_Cytosol: symbol csa10; levels 0-1; UniProt Q14145 KEAP1; UniProt Q15843 NEDD8; UniProt Q13618 CUL3; UniProt P62877 RBX1; UniProt Q16236 NFE2L2; UniProt P0CG48 UBC; InterPro IPR000608
- Ferritin_complex: symbol csa11; levels 0-1; UniProt P02794 FTH1
- SLC40A1:CP:Cu2+_complex: symbol csa12; levels 0-1; UniProt P00450 CP; UniProt Q9NP59 SLC40A1; CHEBI:29036
- CYBRD1:Heme_complex: symbol csa13; levels 0-1; fixed; UniProt Q53TN4 CYBRD1; CHEBI:30413
- ALAD:Zn2+_complex: symbol csa14; levels 0-1; fixed; UniProt P13716 ALAD; CHEBI:29105
- HMBS:DIPY_complex: symbol csa15; levels 0-1; fixed; CHEBI:36319; UniProt P08397 HMBS
- PPO:FAD_complex: symbol csa17; levels 0-1; fixed; CHEBI:16238; UniProt P50336 PPOX
- CUL3:RBX1_complex: symbol csa19; levels 0-1; fixed; UniProt Q13618 CUL3; UniProt P62877 RBX1
- BLVRA:Zn2+_complex: symbol csa21; levels 0-1; CHEBI:29805; UniProt P53004 BLVRA
- SLC40A1:HEPH:Cu2+_complex: symbol csa22; levels 0-1; fixed; UniProt Q9BQS7 HEPH; UniProt Q9NP59 SLC40A1; CHEBI:28694
- TFRC:holoTF_complex_Cytosol: symbol csa27; levels 0-1; UniProt P02787 TF; CHEBI:29034; UniProt P02786 TFRC
- TFRC:holoTF_complex_Endosome Lumen: symbol csa29; levels 0-1; UniProt P02787 TF; CHEBI:29034; UniProt P02786 TFRC
- TFRC:TF_complex_Endosome Lumen: symbol csa30; levels 0-1; UniProt P02787 TF; UniProt P02786 TFRC
- TFRC:TF_complex_Cytosol: symbol csa31; levels 0-1; UniProt P02787 TF; UniProt P02786 TFRC
- Ubiquitin Ligase Complex_complex_Cytosol: symbol csa32; levels 0-1; UniProt Q14145 KEAP1; UniProt Q15843 NEDD8; UniProt Q13618 CUL3; UniProt P62877 RBX1; UniProt Q16236 NFE2L2; UniProt P0CG48 UBC; InterPro IPR000608
- MAF: symbol sa5; levels 0-1; fixed; UniProt O75444 MAF
- NRF2_empty: symbol sa6; levels 0-1; fixed; UniProt Q16236 NFE2L2
- Panhematin_drug: symbol sa20; levels 0-1; fixed; CHEBI:50385
- Heme_simple_molecule_Cytosol: symbol sa21; levels 0-1; CHEBI:30413
- Biliverdin_simple_molecule: symbol sa22; levels 0-1; CHEBI:17033
- Heme_simple_molecule_Mitochondrial Matrix: symbol sa23; levels 0-1; CHEBI:30413
- O2_simple_molecule_Cytosol: symbol sa24; levels 0-1; fixed; CHEBI:15379
- NADPH_simple_molecule_Cytosol: symbol sa25; levels 0-1; fixed; CHEBI:16474
- H2O_simple_molecule_Cytosol: symbol sa26; levels 0-1; CHEBI:15377
- NADP+_simple_molecule_Cytosol: symbol sa27; levels 0-1; CHEBI:18009
- Fe2+_ion_Cytosol: symbol sa28; levels 0-1; CHEBI:29033
- HMOX1_Cytosol: symbol sa29; levels 0-1; UniProt P09601 HMOX1
- FLVCR1-2: symbol sa30; levels 0-1; fixed; UniProt Q9Y5Y0 FLVCR1
- CO_simple_molecule: symbol sa31; levels 0-1; CHEBI:17245
- Bilirubin_simple_molecule: symbol sa32; levels 0-1; CHEBI:16990
- NADPH_simple_molecule_Cytosol: symbol sa33; levels 0-1; fixed; CHEBI:16474
- NADP+_simple_molecule_Cytosol: symbol sa34; levels 0-1; CHEBI:18009
- BLVRB: symbol sa36; levels 0-1; UniProt P30043 BLVRB
- ABCC1: symbol sa39; levels 0-1; UniProt P02768 ALB
- NRF2_phosphorylated_Nucleus: symbol sa43; levels 0-1; UniProt Q16236 NFE2L2
- BACH1: symbol sa44; levels 0-1; UniProt O14867 BACH1; GeneID 571
- miRNA-155_rna: symbol sa48; levels 0-1; fixed; GeneID 406947
- HMOX1_rna: symbol sa50; levels 0-1; GeneID 3162
- FECH: symbol sa53; levels 0-1; UniProt P22830 FECH
- PRIN9_simple_molecule_Mitochondrial Matrix: symbol sa54; levels 0-1; CHEBI:15430
- Fe2+_ion_Mitochondrial Matrix: symbol sa55; levels 0-1; fixed; CHEBI:29033
- Pb2+_ion: symbol sa56; levels 0-1; fixed; CHEBI:27889
- H+_ion_Mitochondrial Matrix: symbol sa57; levels 0-1; CHEBI:15378
- SUCC-CoA_simple_molecule: symbol sa65; levels 0-1; fixed; CHEBI:57292
- H+_ion_Mitochondrial Matrix: symbol sa67; levels 0-1; fixed; CHEBI:15378
- Gly_simple_molecule: symbol sa68; levels 0-1; fixed; CHEBI:57305
- dALA_simple_molecule_Mitochondrial Matrix: symbol sa69; levels 0-1; CHEBI:356416
- CO2_simple_molecule_Mitochondrial Matrix: symbol sa70; levels 0-1; CHEBI:16526
- CoA-SH_simple_molecule: symbol sa71; levels 0-1; CHEBI:15346
- dALA_simple_molecule_Cytosol: symbol sa72; levels 0-1; CHEBI:356416
- KEAP1: symbol sa78; levels 0-1; fixed; UniProt Q14145 KEAP1
- PBG_simple_molecule: symbol sa101; levels 0-1; CHEBI:58126
- H2O_simple_molecule_Cytosol: symbol sa103; levels 0-1; CHEBI:15377
- H+_ion_Cytosol: symbol sa104; levels 0-1; CHEBI:15378
- HMBL_simple_molecule: symbol sa105; levels 0-1; CHEBI:57845
- H2O_simple_molecule_Cytosol: symbol sa106; levels 0-1; fixed; CHEBI:15377
- NH4+_ion: symbol sa107; levels 0-1; CHEBI:28938
- URO3_simple_molecule: symbol sa111; levels 0-1; CHEBI:15437
- UROS: symbol sa112; levels 0-1; fixed; UniProt P10746 UROS
- COPRO3_simple_molecule_Cytosol: symbol sa113; levels 0-1; CHEBI:15439
- UROD: symbol sa114; levels 0-1; fixed; UniProt P06132 UROD
- COPRO3_simple_molecule_Mitochondrion: symbol sa115; levels 0-1; CHEBI:15439
- PPGEN9_simple_molecule: symbol sa116; levels 0-1; CHEBI:15435
- PRIN9_simple_molecule_Mitochondrion: symbol sa117; levels 0-1; CHEBI:15430
- CPOX: symbol sa118; levels 0-1; fixed; UniProt P36551 CPOX
- O2_simple_molecule_Mitochondrion: symbol sa121; levels 0-1; fixed; CHEBI:15379
- CO2_simple_molecule_Mitochondrion: symbol sa122; levels 0-1; CHEBI:16526
- H2O2_simple_molecule_Mitochondrion: symbol sa123; levels 0-1; CHEBI:16240
- O2_simple_molecule_Mitochondrion: symbol sa124; levels 0-1; fixed; CHEBI:15379
- H2O2_simple_molecule_Mitochondrion: symbol sa125; levels 0-1; CHEBI:16240
- Dimethly fumarate_drug: symbol sa126; levels 0-1; fixed; CHEBI:76004
- Ferroptosis_phenotype: symbol sa127; levels 0-1; GO:0097707
- Poly-unsaturated fatty acid_simple_molecule: symbol sa128; levels 0-1; fixed; CHEBI:26208
- Lipid Peroxide_simple_molecule: symbol sa130; levels 0-1; CHEBI:61051
- O2_simple_molecule_Cytosol: symbol sa136; levels 0-1; fixed; CHEBI:15379
- H+_ion_Cytosol: symbol sa137; levels 0-1; fixed; CHEBI:15378
- SLC40A1_rna: symbol sa140; levels 0-1; GeneID 30061
- NCOA4: symbol sa141; levels 0-1; fixed; UniProt Q13772 NCOA4
- FTH1_rna: symbol sa144; levels 0-1; GeneID 2495
- FTL_rna: symbol sa145; levels 0-1; GeneID 2512
- FECH_rna: symbol sa147; levels 0-1; GeneID 2235
- BLVRA_rna: symbol sa150; levels 0-1; GeneID 644
- BLVRB_rna: symbol sa151; levels 0-1; GeneID 645
- Fe(3+)O(OH)_simple_molecule: symbol sa152; levels 0-1; CHEBI:78619
- SLC11A2: symbol sa164; levels 0-1; fixed; UniProt P49281 SLC11A2
- Reactive Oxygen Species_simple_molecule: symbol sa165; levels 0-1; CHEBI:26523
- Lipid alcohol_simple_molecule: symbol sa166; levels 0-1; CHEBI:24026
- GPX4: symbol sa167; levels 0-1; fixed; UniProt P36969 GPX4
- HMOX1_Cytosol: symbol sa168; levels 0-1; UniProt P09601 HMOX1
- Orf3a: symbol sa169; levels 0-1; fixed
- Orf9c: symbol sa171; levels 0-1; fixed
- CAND1: symbol sa189; levels 0-1; fixed; UniProt Q86VP6 CAND1
- PKC: symbol sa190; levels 0-1; fixed; InterPro IPR012233
- NRF2_phosphorylated_Cytosol: symbol sa3; levels 0-1; UniProt Q16236 NFE2L2
- FLVCR1-1: symbol sa196; levels 0-1; fixed; UniProt Q9Y5Y0 FLVCR1
- ABCG2: symbol sa198; levels 0-1; fixed; UniProt Q9UNQ0 ABCG2
- ATP_simple_molecule: symbol sa203; levels 0-1; fixed; CHEBI:30616
- ADP_simple_molecule: symbol sa204; levels 0-1; CHEBI:456216
- Pi_simple_molecule: symbol sa205; levels 0-1; CHEBI:18367
- H2O_simple_molecule_Cytosol: symbol sa206; levels 0-1; fixed; CHEBI:15377
- TFRC: symbol sa217; levels 0-1; UniProt P02786 TFRC
- Fe3+_ion: symbol sa229; levels 0-1; CHEBI:29034
- Fe2+_ion_Endosome Lumen: symbol sa238; levels 0-1; CHEBI:29033
- Fe2+_ion_Cytosol: symbol sa240; levels 0-1; CHEBI:29033
- MCOLN1: symbol sa241; levels 0-1; fixed; UniProt Q9GZU1 MCOLN1
- e-_ion: symbol sa242; levels 0-1; fixed; CHEBI:10545
- STEAP3: symbol sa243; levels 0-1; fixed; UniProt Q658P3 STEAP3
- NRF2_ubiquitinated: symbol sa249; levels 0-1

Logical rules
- Nrf2/Maf_complex: level 1 if sa43 = 1 and sa5 = 1; otherwise 0
   inputs: NRF2_phosphorylated_Nucleus (activates), MAF (activates)
   PMID 31827672, PMID 29717933
- BACH1/Maf_complex: level 1 if sa5 = 1 and sa44 = 1; otherwise 0
   inputs: MAF (activates), BACH1 (activates)
   PMID 28082120
   https://www.sciencedirect.com/science/article/pii/S0002944016305326
- Ubiquitin Ligase Complex_complex_Cytosol (csa8): level 1 if sa189 = 0 or csa19 = 1 or sa6 = 1 and sa78 = 1 and sa126 = 0; otherwise 0
   inputs: CAND1 (inhibits), CUL3:RBX1_complex (activates), NRF2_empty (activates), KEAP1 (activates), Dimethly fumarate_drug (inhibits)
   PMID 20486766, PMID 31692987, PMID 15572695, PMID 20486766, PMID 31692987, PMID 16449638
- Ubiquitin Ligase Complex_complex_Cytosol (csa10): level 1 if csa8 = 1; otherwise 0
   inputs: Ubiquitin Ligase Complex_complex_Cytosol (csa8) (activates)
   PMID 20486766, PMID 31692987, PMID 15572695
   https://www.ncbi.nlm.nih.gov/pmc/articles/PMC2966484/figure/f5/
- Ferritin_complex: level 1 if sa144 = 1 or sa145 = 1; otherwise 0
   inputs: FTH1_rna (activates), FTL_rna (activates)
- SLC40A1:CP:Cu2+_complex: level 1 if sa140 = 1; otherwise 0
   inputs: SLC40A1_rna (activates)
- BLVRA:Zn2+_complex: level 1 if sa150 = 1; otherwise 0
   inputs: BLVRA_rna (activates)
- TFRC:holoTF_complex_Cytosol: level 1 if sa217 = 1; otherwise 0
   inputs: TFRC (activates)
   https://identifiers.org/reactome:R-HSA-917987.1
- TFRC:holoTF_complex_Endosome Lumen: level 1 if csa27 = 1; otherwise 0
   inputs: TFRC:holoTF_complex_Cytosol (activates)
   https://identifiers.org/reactome:R-HSA-917807.2
- TFRC:TF_complex_Endosome Lumen: level 1 if csa29 = 1; otherwise 0
   inputs: TFRC:holoTF_complex_Endosome Lumen (activates)
   https://identifiers.org/reactome:R-HSA-917835.1
- TFRC:TF_complex_Cytosol: level 1 if csa30 = 1; otherwise 0
   inputs: TFRC:TF_complex_Endosome Lumen (activates)
   https://identifiers.org/reactome:R-HSA-917814.1
- Ubiquitin Ligase Complex_complex_Cytosol (csa32): level 1 if csa10 = 1; otherwise 0
   inputs: Ubiquitin Ligase Complex_complex_Cytosol (csa10) (activates)
- Heme_simple_molecule_Cytosol: level 1 if sa23 = 1 and sa30 = 1; otherwise 0
   inputs: Heme_simple_molecule_Mitochondrial Matrix (activates), FLVCR1-2 (activates)
   https://identifiers.org/reactome:R-HSA-9661408.1
- Biliverdin_simple_molecule: level 1 if sa21 = 1 and sa24 = 1 and sa25 = 1 and sa168 = 1; otherwise 0
   inputs: Heme_simple_molecule_Cytosol (activates), O2_simple_molecule_Cytosol (sa24) (activates), NADPH_simple_molecule_Cytosol (sa25) (activates), HMOX1_Cytosol (sa168) (activates)
   https://identifiers.org/reactome:R-HSA-189398.2
- Heme_simple_molecule_Mitochondrial Matrix: level 1 if sa54 = 1 and sa55 = 1 and sa53 = 1 and sa56 = 0; otherwise 0
   inputs: PRIN9_simple_molecule_Mitochondrial Matrix (activates), Fe2+_ion_Mitochondrial Matrix (activates), FECH (activates), Pb2+_ion (inhibits)
   https://identifiers.org/reactome:R-HSA-189465.2
- H2O_simple_molecule_Cytosol (sa26): level 1 if sa21 = 1 and sa24 = 1 and sa25 = 1 and sa168 = 1; otherwise 0
   inputs: Heme_simple_molecule_Cytosol (activates), O2_simple_molecule_Cytosol (sa24) (activates), NADPH_simple_molecule_Cytosol (sa25) (activates), HMOX1_Cytosol (sa168) (activates)
   https://identifiers.org/reactome:R-HSA-189398.2
- NADP+_simple_molecule_Cytosol (sa27): level 1 if sa21 = 1 and sa24 = 1 and sa25 = 1 and sa168 = 1; otherwise 0
   inputs: Heme_simple_molecule_Cytosol (activates), O2_simple_molecule_Cytosol (sa24) (activates), NADPH_simple_molecule_Cytosol (sa25) (activates), HMOX1_Cytosol (sa168) (activates)
   https://identifiers.org/reactome:R-HSA-189398.2
- Fe2+_ion_Cytosol (sa28): level 1 if sa21 = 1 and sa24 = 1 and sa25 = 1 and sa168 = 1 or sa164 = 1 or sa240 = 1; otherwise 0
   inputs: Heme_simple_molecule_Cytosol (activates), O2_simple_molecule_Cytosol (sa24) (activates), NADPH_simple_molecule_Cytosol (sa25) (activates), HMOX1_Cytosol (sa168) (activates), SLC11A2 (activates), Fe2+_ion_Cytosol (sa240) (activates)
   https://identifiers.org/reactome:R-HSA-189398.2 https://identifiers.org/reactome:R-HSA-435349.1
- HMOX1_Cytosol (sa29): level 1 if sa50 = 1; otherwise 0
   inputs: HMOX1_rna (activates)
- CO_simple_molecule: level 1 if sa21 = 1 and sa24 = 1 and sa25 = 1 and sa168 = 1; otherwise 0
   inputs: Heme_simple_molecule_Cytosol (activates), O2_simple_molecule_Cytosol (sa24) (activates), NADPH_simple_molecule_Cytosol (sa25) (activates), HMOX1_Cytosol (sa168) (activates)
   https://identifiers.org/reactome:R-HSA-189398.2
- Bilirubin_simple_molecule: level 1 if (sa36 = 1 or csa21 = 1) and sa22 = 1 and sa33 = 1; otherwise 0
   inputs: Biliverdin_simple_molecule (activates), NADPH_simple_molecule_Cytosol (sa33) (activates), BLVRB (activates), BLVRA:Zn2+_complex (activates)
   https://identifiers.org/reactome:R-HSA-189384.4
- NADP+_simple_molecule_Cytosol (sa34): level 1 if (sa36 = 1 or csa21 = 1) and sa22 = 1 and sa33 = 1; otherwise 0
   inputs: Biliverdin_simple_molecule (activates), NADPH_simple_molecule_Cytosol (sa33) (activates), BLVRB (activates), BLVRA:Zn2+_complex (activates)
   https://identifiers.org/reactome:R-HSA-189384.4
- BLVRB: level 1 if sa151 = 1; otherwise 0
   inputs: BLVRB_rna (activates)
- ABCC1: level 1 if sa171 = 1; otherwise 0
   inputs: Orf9c (activates)
- NRF2_phosphorylated_Nucleus: level 1 if sa3 = 1; otherwise 0
   inputs: NRF2_phosphorylated_Cytosol (activates)
   PMID 12198130
- BACH1: level 1 if sa48 = 0; otherwise 0
   inputs: miRNA-155_rna (inhibits)
   PMID 28082120, PMID 21982894
- HMOX1_rna: level 1 if csa2 = 1 and csa4 = 0; otherwise 0
   inputs: Nrf2/Maf_complex (activates), BACH1/Maf_complex (inhibits)
   PMID 10473555, PMID 31827672, PMID 30692038, PMID 29717933
- FECH: level 1 if sa147 = 1; otherwise 0
   inputs: FECH_rna (activates)
- PRIN9_simple_molecule_Mitochondrial Matrix: level 1 if sa117 = 1; otherwise 0
   inputs: PRIN9_simple_molecule_Mitochondrion (activates)
   https://identifiers.org/reactome:R-HSA-189457.2
- H+_ion_Mitochondrial Matrix (sa57): level 1 if sa54 = 1 and sa55 = 1 and sa53 = 1 and sa56 = 0; otherwise 0
   inputs: PRIN9_simple_molecule_Mitochondrial Matrix (activates), Fe2+_ion_Mitochondrial Matrix (activates), FECH (activates), Pb2+_ion (inhibits)
   https://identifiers.org/reactome:R-HSA-189465.2
- dALA_simple_molecule_Mitochondrial Matrix: level 1 if sa65 = 1 and sa68 = 1 and sa67 = 1 and csa5 = 1 and sa23 = 0 and sa20 = 0; otherwise 0
   inputs: SUCC-CoA_simple_molecule (activates), Gly_simple_molecule (activates), H+_ion_Mitochondrial Matrix (sa67) (activates), ALAS1:ALAS2_complex (activates), Heme_simple_molecule_Mitochondrial Matrix (inhibits), Panhematin_drug (inhibits)
   PMID 25446301
   https://identifiers.org/reactome:R-HSA-189442.3
- CO2_simple_molecule_Mitochondrial Matrix: level 1 if sa65 = 1 and sa68 = 1 and sa67 = 1 and csa5 = 1 and sa23 = 0 and sa20 = 0; otherwise 0
   inputs: SUCC-CoA_simple_molecule (activates), Gly_simple_molecule (activates), H+_ion_Mitochondrial Matrix (sa67) (activates), ALAS1:ALAS2_complex (activates), Heme_simple_molecule_Mitochondrial Matrix (inhibits), Panhematin_drug (inhibits)
   PMID 25446301
   https://identifiers.org/reactome:R-HSA-189442.3
- CoA-SH_simple_molecule: level 1 if sa65 = 1 and sa68 = 1 and sa67 = 1 and csa5 = 1 and sa23 = 0 and sa20 = 0; otherwise 0
   inputs: SUCC-CoA_simple_molecule (activates), Gly_simple_molecule (activates), H+_ion_Mitochondrial Matrix (sa67) (activates), ALAS1:ALAS2_complex (activates), Heme_simple_molecule_Mitochondrial Matrix (inhibits), Panhematin_drug (inhibits)
   PMID 25446301
   https://identifiers.org/reactome:R-HSA-189442.3
- dALA_simple_molecule_Cytosol: level 1 if sa69 = 1; otherwise 0
   inputs: dALA_simple_molecule_Mitochondrial Matrix (activates)
   https://identifiers.org/reactome:R-HSA-189456.2
- PBG_simple_molecule: level 1 if sa72 = 1 and csa14 = 1; otherwise 0
   inputs: dALA_simple_molecule_Cytosol (activates), ALAD:Zn2+_complex (activates)
   https://identifiers.org/reactome:R-HSA-189439.2
- H2O_simple_molecule_Cytosol (sa103): level 1 if sa72 = 1 and csa14 = 1; otherwise 0
   inputs: dALA_simple_molecule_Cytosol (activates), ALAD:Zn2+_complex (activates)
   https://identifiers.org/reactome:R-HSA-189439.2
- H+_ion_Cytosol (sa104): level 1 if sa72 = 1 and csa14 = 1; otherwise 0
   inputs: dALA_simple_molecule_Cytosol (activates), ALAD:Zn2+_complex (activates)
   https://identifiers.org/reactome:R-HSA-189439.2
- HMBL_simple_molecule: level 1 if sa101 = 1 and sa106 = 1 and csa15 = 1; otherwise 0
   inputs: PBG_simple_molecule (activates), H2O_simple_molecule_Cytosol (sa106) (activates), HMBS:DIPY_complex (activates)
   https://identifiers.org/reactome:R-HSA-189406.2
- NH4+_ion: level 1 if sa101 = 1 and sa106 = 1 and csa15 = 1; otherwise 0
   inputs: PBG_simple_molecule (activates), H2O_simple_molecule_Cytosol (sa106) (activates), HMBS:DIPY_complex (activates)
   https://identifiers.org/reactome:R-HSA-189406.2
- URO3_simple_molecule: level 1 if sa105 = 1 and sa112 = 1; otherwise 0
   inputs: HMBL_simple_molecule (activates), UROS (activates)
   https://identifiers.org/reactome:R-HSA-189488.1
- COPRO3_simple_molecule_Cytosol: level 1 if sa111 = 1 and sa114 = 1; otherwise 0
   inputs: URO3_simple_molecule (activates), UROD (activates)
   https://identifiers.org/reactome:R-HSA-189425.1
- COPRO3_simple_molecule_Mitochondrion: level 1 if sa113 = 1; otherwise 0
   inputs: COPRO3_simple_molecule_Cytosol (activates)
   https://identifiers.org/reactome:R-HSA-189467.2
- PPGEN9_simple_molecule: level 1 if sa115 = 1 and sa121 = 1 and sa118 = 1; otherwise 0
   inputs: COPRO3_simple_molecule_Mitochondrion (activates), O2_simple_molecule_Mitochondrion (sa121) (activates), CPOX (activates)
   https://identifiers.org/reactome:R-HSA-189421.1
- PRIN9_simple_molecule_Mitochondrion: level 1 if sa116 = 1 and sa124 = 1 and csa17 = 1; otherwise 0
   inputs: PPGEN9_simple_molecule (activates), O2_simple_molecule_Mitochondrion (sa124) (activates), PPO:FAD_complex (activates)
   https://identifiers.org/reactome:R-HSA-189423.1
- CO2_simple_molecule_Mitochondrion: level 1 if sa115 = 1 and sa121 = 1 and sa118 = 1; otherwise 0
   inputs: COPRO3_simple_molecule_Mitochondrion (activates), O2_simple_molecule_Mitochondrion (sa121) (activates), CPOX (activates)
   https://identifiers.org/reactome:R-HSA-189421.1
- H2O2_simple_molecule_Mitochondrion (sa123): level 1 if sa115 = 1 and sa121 = 1 and sa118 = 1; otherwise 0
   inputs: COPRO3_simple_molecule_Mitochondrion (activates), O2_simple_molecule_Mitochondrion (sa121) (activates), CPOX (activates)
   https://identifiers.org/reactome:R-HSA-189421.1
- H2O2_simple_molecule_Mitochondrion (sa125): level 1 if sa116 = 1 and sa124 = 1 and csa17 = 1; otherwise 0
   inputs: PPGEN9_simple_molecule (activates), O2_simple_molecule_Mitochondrion (sa124) (activates), PPO:FAD_complex (activates)
   https://identifiers.org/reactome:R-HSA-189423.1
- Ferroptosis_phenotype: level 1 if sa130 = 1; otherwise 0
   inputs: Lipid Peroxide_simple_molecule (activates)
   PMID 26794443, PMID 30692038
- Lipid Peroxide_simple_molecule: level 1 if sa128 = 1 and sa165 = 1; otherwise 0
   inputs: Poly-unsaturated fatty acid_simple_molecule (activates), Reactive Oxygen Species_simple_molecule (activates)
   PMID 26794443, PMID 30692038
- SLC40A1_rna: level 1 if sa43 = 1; otherwise 0
   inputs: NRF2_phosphorylated_Nucleus (activates)
   PMID 30692038
   PMID: 21303654 PMID: 30692038
- FTH1_rna: level 1 if sa43 = 1; otherwise 0
   inputs: NRF2_phosphorylated_Nucleus (activates)
   PMID 30692038
- FTL_rna: level 1 if sa43 = 1; otherwise 0
   inputs: NRF2_phosphorylated_Nucleus (activates)
   PMID 30692038
- FECH_rna: level 1 if sa43 = 1; otherwise 0
   inputs: NRF2_phosphorylated_Nucleus (activates)
   PMID 30692038, PMID 23766848
- BLVRA_rna: level 1 if sa43 = 1; otherwise 0
   inputs: NRF2_phosphorylated_Nucleus (activates)
   PMID 30692038
- BLVRB_rna: level 1 if sa43 = 1; otherwise 0
   inputs: NRF2_phosphorylated_Nucleus (activates)
   PMID 30692038
- Fe(3+)O(OH)_simple_molecule: level 1 if sa28 = 1 and sa136 = 1 and sa137 = 1 and csa11 = 1; otherwise 0
   inputs: Fe2+_ion_Cytosol (sa28) (activates), O2_simple_molecule_Cytosol (sa136) (activates), H+_ion_Cytosol (sa137) (activates), Ferritin_complex (activates)
   https://identifiers.org/reactome:R-HSA-1562626.1
- Reactive Oxygen Species_simple_molecule: level 1 if sa28 = 1; otherwise 0
   inputs: Fe2+_ion_Cytosol (sa28) (activates)
   PMID 26794443, PMID 30692038
- Lipid alcohol_simple_molecule: level 1 if sa130 = 1 and sa167 = 1; otherwise 0
   inputs: Lipid Peroxide_simple_molecule (activates), GPX4 (activates)
   PMID 26794443, PMID 30692038
- HMOX1_Cytosol (sa168): level 1 if sa29 = 1 and sa169 = 1; otherwise 0
   inputs: HMOX1_Cytosol (sa29) (activates), Orf3a (activates)
   Could not find this site in identifiers.org. This interaction is described in the Gordon et.al. preprint. https://www.biorxiv.org/content/10.1101/2020.03.22.002386v3
- NRF2_phosphorylated_Cytosol: level 1 if sa6 = 1 and sa190 = 1; otherwise 0
   inputs: NRF2_empty (activates), PKC (activates)
   PMID 31692987, PMID 12198130
- ADP_simple_molecule: level 1 if sa21 = 1 and sa206 = 1 and sa203 = 1 and sa198 = 1; otherwise 0
   inputs: Heme_simple_molecule_Cytosol (activates), H2O_simple_molecule_Cytosol (sa206) (activates), ATP_simple_molecule (activates), ABCG2 (activates)
   https://identifiers.org/reactome:R-HSA-917979.2
- Pi_simple_molecule: level 1 if sa21 = 1 and sa206 = 1 and sa203 = 1 and sa198 = 1; otherwise 0
   inputs: Heme_simple_molecule_Cytosol (activates), H2O_simple_molecule_Cytosol (sa206) (activates), ATP_simple_molecule (activates), ABCG2 (activates)
   https://identifiers.org/reactome:R-HSA-917979.2
- TFRC: level 1 if csa31 = 1; otherwise 0
   inputs: TFRC:TF_complex_Cytosol (activates)
   https://identifiers.org/reactome:R-HSA-917839.1
- Fe3+_ion: level 1 if csa29 = 1; otherwise 0
   inputs: TFRC:holoTF_complex_Endosome Lumen (activates)
   https://identifiers.org/reactome:R-HSA-917835.1
- Fe2+_ion_Endosome Lumen: level 1 if sa229 = 1 and sa242 = 1 and sa243 = 1; otherwise 0
   inputs: Fe3+_ion (activates), e-_ion (activates), STEAP3 (activates)
   https://identifiers.org/reactome:R-HSA-917811.1
- Fe2+_ion_Cytosol (sa240): level 1 if sa238 = 1 and sa241 = 1; otherwise 0
   inputs: Fe2+_ion_Endosome Lumen (activates), MCOLN1 (activates)
   https://identifiers.org/reactome:R-HSA-917936.1
- NRF2_ubiquitinated: level 1 if csa10 = 1; otherwise 0
   inputs: Ubiquitin Ligase Complex_complex_Cytosol (csa10) (activates)